Relations of Homo sapiens MIR554 in Comparative Toxicogenomics Database, through Pathway Commons

MIR554 is affected by Lactic Acid [PMID 30851411]; bisphenol A [PMID 31601247]; methylisothiazolinone [PMID 31629900].